DNASE1L1 (Homo sapiens): relations recorded in Comparative Toxicogenomics Database
This database curates links between chemicals and genes. Its gene-to-gene pairs are inferred by rule, often only because both genes are linked to the same chemical, so the cited papers may not show a direct effect.

DNASE1L1 has its expression controlled by NOG [PMID 27188386].
DNASE1L1 is affected by 2,3,7,8-tetrachlorodibenzodioxine [PMID 20106945, 21632981]; Arsenic Trioxide [PMID 20458559]; N(alpha)-methyl-L-tryptophan [PMID 31054353]; T-2 toxin [PMID 31863870]; acrylamide [PMID 32763439]; aflatoxin B1 [PMID 27153756]; all-trans-retinoic acid [PMID 33167477]; benzo[a]pyrene [PMID 27901495, 30157460]; benzo[a]pyrene diol epoxide I [PMID 20382639]; cadmium dichloride [PMID 12160620]; cisplatin [PMID 27392435]; copper(II) sulfate [PMID 19549813]; cyclosporin A [PMID 25562108]; dorsomorphin [PMID 27188386]; doxorubicin [PMID 29803840]; isobutanol [PMID 29432896]; potassium chromate [PMID 22714537]; protein kinase inhibitor [PMID 28003376]; quercetin [PMID 21632981]; trichostatin A [PMID 24935251]; valproic acid [PMID 23179753, 24383497, 25979313, 26272509, 27188386, 29154799]; zoledronic acid [PMID 20977926].